TNFRSF10D
Organism: Mus musculus

Ligands in cell-cell communication lists:
Tnfsf10 (Tumor necrosis factor ligand superfamily member 10): listed by Ding 2016, Yuzwa 2016
Mif (Macrophage migration inhibitory factor): listed by Yuzwa 2016